methyl tert-butyl ether degradation in Streptomyces coelicolor A3(2)
Subsystem of Sco-GEM, a genome-scale metabolic model of Streptomyces coelicolor A3(2). It holds 2 reactions and 2 genes.
The model file names no subsystems; reactions are grouped by the subsystem or pathway that their identifiers have in BiGG, VMH, KEGG or MetaCyc, so a group may be only a fragment of its pathway.

- H+ + methyltert-butylether + Nicotinamide adenine dinucleotide - reduced + O2 → H2O + Nicotinamide adenine dinucleotide + tert-butoxymethanol in the cytoplasm. methyl tert-butyl ether monooxygenase, encoded by G_SCO2106.
- H2O + tert-butylformate → Formate + H+ + tert-butylalcohol in the cytoplasm. tert-butyl formate deformylase, encoded by G_SCO7131.